# ycdZ

Organism: Escherichia coli K-12 MG1655
Source: RegulonDB 14.5
Location: 1100296-1100787, forward strand
Promoter sequences: the transcription start is the capital letter

Genes in order:
1. ycdZ (b1036): inner membrane protein YcdZ

Transcription units:
- ycdZ, from promoter ycdZp4 (sigma70), start -44 from ycdZ, sequence taagtgtgatctacgtcactcataactgcaacggataatttgttgttgcataaaatgtgtGctcgatctcattcatggccg; activated by CRP-cyclic-AMP; repressed by CytR, CRP-cyclic-AMP. Weak evidence, PMID 23028500.
